SURF4 (Homo sapiens): relations recorded in Comparative Toxicogenomics Database
Pathway Commons computed the links between genes from records about chemicals. Many just mean that two genes share a chemical or a treatment in the cited papers.

SURF4 has its expression controlled by INS [PMID 28628672].
SURF4 is affected by 17beta-estradiol [PMID 16705744]; 17beta-hydroxy-5alpha-androstan-3-one [PMID 29581250]; 2,2',4,4'-Tetrabromodiphenyl ether [PMID 31675489]; 2,4,6-tribromophenol [PMID 31675489]; 2,4-dibromophenyl 2,4,6-tribromophenyl ether [PMID 31675489]; 3,3',5,5'-tetrabromobisphenol A [PMID 31675489]; 3-isobutyl-1-methyl-7H-xanthine [PMID 28628672]; Bisphenol B [PMID 34186270]; CGP 52608 [PMID 28238834]; Delta(9)-tetrahydrocannabinol [PMID 29691375]; benzene [PMID 19162166]; bisphenol A [PMID 33376534, 37567409]; bisphenol F [PMID 28628672]; cadmium atom [PMID 35301059]; chloropicrin [PMID 26352163]; cyclosporin A [PMID 20106945, 25270620]; cytarabine [PMID 21198554]; decabromodiphenyl ether [PMID 31675489]; dexamethasone [PMID 28628672]; doxorubicin [PMID 29803840]; folic acid [PMID 21867686]; genistein [PMID 16705744]; indometacin [PMID 28628672]; ivermectin [PMID 32959892]; thapsigargin [PMID 22378314].
SURF4 is affected by tunicamycin [PMID 22378314, 29453283]; valproic acid [PMID 23179753].
SURF4 is in a complex with RORA.